Compound: Harmalol
KEGG compound C06537

Properties:
Formula: C12H12N2O
Exact mass: 200.0950
Mol weight: 200.24

Cross-references:
CAS: 525-57-5
PubChem: 8767
ChEBI: 27943
J-GLOBAL: J22.052C
